MNXR197620: demethylpremithracinone O-methyltransferase

Reaction: S-adenosyl-L-homocysteine (MNXM1102167) + Premithramycinone (MNXM1370634) = S-adenosyl-L-methionine (MNXM1363767) + 4-demethylpremithracinone (MNXM1372567)
Mass and charge balanced.
Compounds:
- S-adenosyl-L-homocysteine (MNXM1102167; chebi:57856), C14H20N6O5S, charge 0, SMILES NC1=NC=NC2=C1N=CN2[C@@H]1O[C@H](CSCC[C@H]([NH3+])C(=O)[O-])[C@@H](O)[C@H]1O
- Premithramycinone (MNXM1370634; seedM:cpd09136), C21H17O9, charge -1, SMILES CO[C@@H]1C(=O)C(C(C)=O)=C([O-])[C@@]2(O)C(=O)C3=C(C=C4C=C(O)C=C(O)C4=C3O)C[C@@H]12
- S-adenosyl-L-methionine (MNXM1363767; chebi:59789), C15H23N6O5S, charge 1, SMILES C[S+](CC[C@H]([NH3+])C(=O)[O-])C[C@H]1O[C@@H](N2C=NC3=C2N=CN=C3N)[C@H](O)[C@@H]1O
- 4-demethylpremithracinone (MNXM1372567; seedM:cpd24317), C20H14O9, charge -2, SMILES CC(=O)C1=C([O-])[C@@]2(O)C([O-])=C3C(=C[C@H]2[C@H](O)C1=O)C=C1C=C(O)C=C(O)C1=C3O
EC numbers: 2.1.1.-

The same reaction in each source database:
- ModelSEED rxn23639 (demethylpremithracinone O-methyltransferase; RXN-13390.c): S-Adenosyl-L-methionine + 4-demethylpremithracinone = S-Adenosyl-homocysteine + Premithramycinone
